gmds (ZFIN:ZDB-GENE-050419-45)
Organism: Danio rerio
Type: Gene Ontology causal activity model

Annotated activities:
- gmds has fucosyltransferase activity [PMID 21060795]
- gmds acts causally upstream of or within retina layer formation [PMID 21060795]
- gmds acts causally upstream of or within vagus nerve development [PMID 19369395]
- gmds acts causally upstream of or within Notch signaling pathway [PMID 21060795]
- gmds acts causally upstream of or within dorsal motor nucleus of vagus nerve development [PMID 19369395]